MNXR199981: reaction in the MetaNetX namespace

Reaction: an [E1 ubiquitin-activating enzyme]-L-cysteine (MNXM146365) + a [ubiquitin] C-terminal glycine adenylate (MNXM1563158) = an [E1 ubiquitin-activating enzyme]-S-ubiquitinyl-L-cysteine (MNXM146367) + AMP (MNXM728294)
Not balanced or not checked.
Compounds:
- an [E1 ubiquitin-activating enzyme]-L-cysteine (MNXM146365; metacycM:Ubiquitin-activating-protein-E1-L-cys), C3H5NOS*2, charge 0, SMILES [*]N[C@@H](CS)C([*])=O
- a [ubiquitin] C-terminal glycine adenylate (MNXM1563158; metacycM:Ubiquitin-C-Terminal-Glycine-AMP), C12H15N6O8P*, charge -1, SMILES [*]NCC(=O)OP(=O)([O-])OC[C@H]1O[C@@H](N2C=NC3=C(N)N=CN=C32)[C@H](O)[C@@H]1O
- an [E1 ubiquitin-activating enzyme]-S-ubiquitinyl-L-cysteine (MNXM146367; metacycM:S-ubiquitinyl-UAP-E1-L-cysteine), C5H7N2O2S*3, charge 0, SMILES [*]NCC(=O)SC[C@H](N[*])C([*])=O
- AMP (MNXM728294; chebi:456215), C10H12N5O7P, charge -2, SMILES NC1=NC=NC2=C1N=CN2[C@@H]1O[C@H](COP(=O)([O-])[O-])[C@@H](O)[C@H]1O

The same reaction in each source database:
- MetaCyc RXN-23333: a [ubiquitin] C-terminal glycine adenylate + an [E1 ubiquitin-activating enzyme]-L-cysteine => an [E1 ubiquitin-activating enzyme]-S-ubiquitinyl-L-cysteine + AMP + H+
